Klra3 (MGI:MGI:101905)
Organism: Mus musculus
Type: Gene Ontology causal activity model

Other statements:
- Klra3 (located in plasma membrane) [author statement supported by traceable reference: PMID 11290784]